Organism: Streptococcus pneumoniae (strain JJA)

Sub-pathway: D-ribose 5-phosphate from D-ribulose 5-phosphate (non-oxidative stage)
Step 1 of 1: Ribose-5-phosphate isomerase A, gene rpiA (SPJ_0766), UniProt C1CDH6, EC 5.3.1.6
  aldehydo-D-ribose 5-phosphate = D-ribulose 5-phosphate [RHEA:14657]
  Function: Catalyzes the reversible conversion of ribose-5-phosphate to ribulose 5-phosphate.
  Evidence for the pathway: by sequence model

Pathway: pentose phosphate pathway (carbohydrate degradation) in Streptococcus pneumoniae (strain JJA).
